# NR3C2-XRCC6 complex

Organism: Homo sapiens
Source: CORUM
Cell line: HEK293 cells
Purification: phage display; fluorescence microscopy
Reference: PMID 25000480

Gene expression studies of three MR target genes, GILZ, SGK1 and CNKSR3, revealed cell- and gene-specific differences. XRCC6 increased GILZ and CNKSR but not SGK1 expression in HEK293 cells, and had no effect in H9c2 cells. Formation of the NR3C2-XRCC6 complex occurs in an aldosterone-dependent manner.

Subunits (2):
- NR3C2 (nuclear receptor subfamily 3 group C member 2): Mineralocorticoid receptor
- XRCC6 (X-ray repair cross complementing 6): X-ray repair cross-complementing protein 6

Synonyms: MR-XRCC6 complex
Functions: nucleus; regulation of DNA-templated transcription; cellular response to mineralocorticoid stimulus
Drugs: Using luciferase reporter gene experiments, it was shown that XRCC6 selectively enhances cortisol-induced MR transactivation in HEK293 cells but not in rat cardiac myoblast cells (H9c2 cells) (PMID: 25000480). Spironolactone inhibits transactivation activity of the complex.
